Predicted human protein complexes, hu.MAP 2.0, confidence level 4 of 5 (1 is the highest)

Complex 00788: ERMAP, BSDC1
Complex 00792: MAD1L1, BAG5
Complex 00794: ATG4C, GSTA3, GSTA4, GSTA2, GSTA5, GSTA1
Complex 00796: CSNK1A1, FAM83H, FAM83G, RASAL2, ZNF618
Complex 00799: SLC17A2, ATP8A1
Complex 00800: GPATCH8, SRSF12, USP9Y, CLK3, PPIG
Complex 00801: C1orf174, CTDSPL2, CDC37L1, PDIK1L, STK35
Complex 00803: ESYT2, COX15
Complex 00805: CFAP410, ODAD4, ODAD2, NEK1
Complex 00806: CALCOCO2, MTPAP
Complex 00812: MXD1, MAX
Complex 00813: SAAL1, XPO4
Complex 00817: TMC1, MFN1, MFN2
Complex 00819: MAPK12, MAPK13, TANC1, MYLK3
Complex 00820: BOLA1, GLRX3, STAM2, HSPG2, STAM, HGS
Complex 00821: RPS6KA1, FYN, SRC
Complex 00822: SMARCC2, SMARCA2, SMARCD3, SMARCB1, SMARCD2, SMARCE1, SMARCC1, SMARCD1, SMARCA4, ACTL6A, SS18L1, HNRNPC, BICRAL, ARID1A, ARID1B, ACTL6B, PBRM1, ARID2, BCL7B, BCL7C, PHF10, BICRA, BCL7A, HDAC2, DPF3, BRD9, SS18, BRD7, DPF1, DPF2
Complex 00826: ATP5MC2, CLEC5A, TMBIM6, CD276
Complex 00832: S100P, S100B
Complex 00834: ASAH1, AAMP, ACE2, AEN
Complex 00835: RNF138, NAP1L5, OR51M1
Complex 00836: ARHGEF35, ARHGEF5, ALAD, CNN2
Complex 00842: HS1BP3, ABTB2
Complex 00843: MTHFD1L, TXNDC17, MTHFD1, NPEPL1, UBQLN4, FARS2, GMPR2, ACOX1, TRAP1, ACSF3, NAXE, IDH1, IDH2, GMPR
Complex 00844: ALDH3B1, CHIT1, WDR73, ALDH3B2
Complex 00846: ZC3HAV1, PRDM15, RPL30, ZFP62
Complex 00847: SELENOS, KLHDC2, ERGIC1, PTOV1
Complex 00850: TRIM56, PCBD1, DPH2, CNBP
Complex 00853: MYBL2, MYBL1, LIN37, LIN52, LIN54, LIN9
Complex 00855: CC2D1B, USP24, BMX
Complex 00864: LRWD1, ORC3, ORC6, ORC2, ORC5, RPGR
Complex 00867: CHMP2B, CHMP2A
Complex 00869: AKR1E2, PCBD2, UROD, BLMH, QDPR, ADSL, GDA
Complex 00873: CHORDC1, BLVRB, CRIP2, RAC2, RAC3, RAC1
Complex 00874: ATAD5, CHTF8, RAD17, DSCC1, RFC3, RFC2, RFC4, RFC5, RFC1
Complex 00875: FBXL15, ABCF3, KDM2A, FBXO7, SKP1, CUL1
Complex 00876: HMGB2, HMGB1, SP100, HMGB1P1
Complex 00877: TMEM171, TPCN1
Complex 00880: HNRNPC, DRAP1
Complex 00881: TRAPPC11, TRAPPC6B, TRAPPC13, TRAPPC10, TRAPPC2L, TRAPPC14, TRAPPC2B, TRAPPC6A, TRAPPC12, TRAPPC4, TRAPPC9, TRAPPC8, TRAPPC1, BCL2L14, TRAPPC3, TRAPPC5